# hypothetical protein (PA5509)

Organism: Pseudomonas aeruginosa PAO1
Location: Cytoplasmic
General function: peptidoglycan catabolic process
Specific function: N-acetylmuramoyl-L-alanine amidase activity